SRF: pathway-derived functional interactions
Reactome functional interaction network. Organism: Homo sapiens.

- SRF acts on [activation, same complex, same reaction, shared input] ELK1.
- SRF acts on [activation, same complex, shared input] SCAI.
- SRF acts on [expression control, same reaction] EGR2, EGR3, FOS, FOSB, FOSL1, JUNB.
- SRF acts on [expression control] ACTG1, ADTRP, AFAP1L2, ANAPC2, APP, ARPC1A, ATRX, B4GALT1, BATF2, BCL10, BCL2L12, BCR, BRCA1, CAP1, CAPZB, CD44, CDK11A, CDK11B, CDKN1A, CNN2, CORO1A, CRKL, CSNK2B, CYP1B1, DAPK3, DEAF1, DHRS2, DYNC2H1, EGR4, EHF, ERBB3, EXOSC9, FGD2, FGFR1, FHL2, FOSL2, GATA3, GCLC, GINS3, GP1BB, GRHL3, GSC, H2AC4, H2AC6, HDGF, HEY1, HIPK2, HIRA, HLA-DRB1, HOXC5, HOXC6, ICAM3, IER2, IL1A, IL1B, IL4I1, ING4, INO80, IRF2, IRF3, ITGAL, ITGAX, ITGB1BP1, ITGB4, ITGB7, KDM3A, KDM8, KLF7, KRAS, KRT1, KRT16, KRT18, LAMA3, LILRB1, LPP, LRIF1, LSR, MAP3K5, MAPK1, MCL1, MED15, MEGF8, MGRN1, MYH3, MYL2, MYO1B, MYO1E, NCOA3, NOD2, NPNT, NR1H2, NR2F1, NR2F2, NR4A1, PALB2, PDCL3, PDLIM7, PDPK1, PERP, PEX13, PHGDH, PLOD1, PMF1, PRDX2, PTMS, PTPRC, RAF1, RBPJ, RECQL5, RHOH, RUNX3, SERTAD1, SLC4A1, SRCAP, SSNA1, STARD13, STAT5A, STK16, TADA3, TAF3, TCEA1, TCF7, THAP7, THBS1, TLR7, TPM1, TPM4, TRIAP1, VCL, VPS72, WDR1, WWOX, YAP1, ZMIZ2, ZNF175, ZNF280A, ZNF548, ZNF823, ZNHIT3, ZYX.
- SRF acts on and is inhibited (-) by [activation, inhibition] NAB1, NAB2.
- SRF acts on and is inhibited (-) by [expression control, inhibition, same reaction] EGR1.
- SRF inhibits (-) [inhibition, same complex] MYOCD.
- SRF is acted on by [activation, catalysis] MAPKAPK2, RPS6KA3.
- SRF is acted on by [activation] CSNK2A1, MAPK11, MAPK14.
- SRF is acted on by [catalysis] RPS6KA2, RPS6KA6, SGK1.
- SRF is functionally linked, without direction, to [same complex, same reaction, shared input] CREB1, MRTFA.
- SRF is functionally linked, without direction, to [same complex, shared input] HDAC4, MEF2D.
- SRF is functionally linked, without direction, to [same reaction] AR, AREG, BTC, EGF, EGFR, EPGN, EREG, HBEGF, JUND, PTK2, TGFA.
- SRF is inhibited by (-) [inhibition] CAMK4.